ARHGEF9
Type: protein
Organism: Homo sapiens
Identifier: O43307
Protein name: Rho guanine nucleotide exchange factor 9

Curated causal relations that act on it:
GPHN (Gephyrin) up-regulates the activity of ARHGEF9 by binding.
  Evidence (PMID 25882190; Homo sapiens): Gephyrin is believed to act as a scaffold at inhibitory synapses, in a manner analogous to that of the prototypic excitatory synaptic scaffold, PSD-95. The best-known function of gephyrin is to bring the inhibitory synaptic receptors and to stabilize them at the inhibitory synapses. gephyrin interacts with NL-2 and collybistin, suggesting that it may be critical for the maturation or maintenance of inhibitory synapses.